CadR-PbrR - Caulobacterales
Caulobacterales, RegPrecise 3

Biological process: Lead resistance; Cadmium resistance
Effector: Lead ion, (Pb2+); Cadmium, ion (Cd2+)
Regulator family: MerR
Regulator type: Transcription factor
Regulation mode: activator
Genomes: Caulobacter sp. K31 (2 genes); Phenylobacterium zucineum HLK1 (11 genes)
Most common sites: ATCCTCTAGTGGCTAGAGGAT, ATCCTCTACCTACTAGAGGAT, ATCCTCTAGCGACTAGAGGAT

Regulated gene orthologs, most conserved first:
- czcD (Co/Zn/Cd efflux protein): 2 of 2 genomes (Caul_2301, PHZ_p0236)
- pbrT (Pb(II) uptake protein, ILT family): 1 of 2 genomes (Caul_2302)
- czcC (Heavy metal efflux RND outer membrane protein): 1 of 2 genomes (PHZ_p0238)
- czcB (Heavy metal efflux RND transporter, membrane fusion protein): 1 of 2 genomes (PHZ_p0239)
- czcA (Heavy metal efflux RND transmembrane protein): 1 of 2 genomes (PHZ_p0240)
- czcD2 (Co/Zn/Cd efflux protein): 1 of 2 genomes (PHZ_c1434)
